Category: Pancreatitis
Organism: Homo sapiens
Source: DisGeNet, disease

Members (29):
1. ALB, CASR, CCK, CCL2, CFTR, CLDN2, CNR1, CNR2, CPA1, CTRB1, CTRB2, CTRC, CTSB, CXCL8, HGF, HLA-DQA1, HLA-DRB1, INS, LPL, MIR22HG, MPO, NUPR1, PPP3CA, PRSS1, PRSS2, PTGS2, SPINK1, SST, TRPV1